Reaction: diphosphate (MNXM11) + 2 H(+) (MNXM1) + 2 ADP (MNXM40333) + 2 L-glutamate (MNXM741173) + Cob(II)yrinate diamide (MNXM741311) = 2 L-glutamine (MNXM37) + 2 ATP (MNXM3) + cob(II)yrinate (MNXM741356) + H2O (WATER)
Mass and charge balanced.
Compounds:
- diphosphate (MNXM11; chebi:33019), HO7P2, charge -3, SMILES [H]OP(=O)([O-])OP(=O)([O-])[O-]
- H(+) (MNXM1; mnx:PROTON), H, charge 1, SMILES [H+]
- ADP (MNXM40333; chebi:456216), C10H12N5O10P2, charge -3, SMILES NC1=NC=NC2=C1N=CN2[C@@H]1O[C@H](COP(=O)([O-])OP(=O)([O-])[O-])[C@@H](O)[C@H]1O
- L-glutamate (MNXM741173; chebi:29985), C5H8NO4, charge -1, SMILES [NH3+][C@@H](CCC(=O)[O-])C(=O)[O-]
- Cob(II)yrinate diamide (MNXM741311; seedM:cpd03914), C45H55CoN6O12, charge -5, SMILES CC1=C2N3C(=C(CCC(=O)[O-])[C@]2(C)CC(N)=O)C=C2[N+]4=C(C(C)=C5N6[C@H]([C@H](CC(=O)[O-])[C@@]5(C)CCC(=O)[O-])[C@]5(C)[N+](=C1[C@@H](CCC(=O)[O-])[C@]5(C)CC(N)=O)[Co-2]364)[C@@H](CCC(=O)[O-])C2(C)C
- L-glutamine (MNXM37; chebi:58359), C5H10N2O3, charge 0, SMILES NC(=O)CC[C@H]([NH3+])C(=O)[O-]
- ATP (MNXM3; chebi:30616), C10H12N5O13P3, charge -4, SMILES NC1=NC=NC2=C1N=CN2[C@@H]1O[C@H](COP(=O)([O-])OP(=O)([O-])OP(=O)([O-])[O-])[C@@H](O)[C@H]1O
- cob(II)yrinate (MNXM741356; chebi:58894), C45H52CoN4O14, charge -6, SMILES C/C1=C2/N([Co+])[C@H]([C@H](CC(=O)[O-])[C@@]2(C)CCC(=O)[O-])[C@]2(C)N=C(/C(C)=C3\N=C(/C=C4\N=C1[C@@H](CCC(=O)[O-])C4(C)C)[C@@H](CCC(=O)[O-])[C@]3(C)CC(=O)[O-])[C@@H](CCC(=O)[O-])[C@]2(C)CC(=O)[O-]
- H2O (WATER; mnx:WATER), H2O, charge 0, SMILES [H]O[H]

The same reaction in each source database:
- ModelSEED: H2O + 2 ATP + 2 L-Glutamine + Cobyrinate = 2 ADP + PPi + 2 L-Glutamate + H+ + Cob(II)yrinate diamide

Names: Cob(II)yrinate a,c-diamide synthase (glutamine-hydrolysing); CYRDAS

Source identifiers: ModelSEED rxn10483
MetaNetX MNXR136361
